Reaction: Phosphate + N-Acylneuraminate 9-phosphate <-> Phosphoenolpyruvate + H2O + N-Acyl-D-mannosamine 6-phosphate (SABIO-RK)
KEGG Reaction: R02769
MetaNetX Reaction: MNXR147812
Rhea Reaction: 13423

Rattus norvegicus: N-acylneuraminate-9-phosphate synthase (EC 2.5.1.57). Source: Subcellular localization and tissue distribution of sialic acid-forming enzymes.  N-acetylneuraminate-9-phosphate synthase and N-acetylneuraminate 9-phosphatase (PMID 6093772).
  - Phosphoenolpyruvate + N-Acyl-D-mannosamine 6-phosphate + H2O => N-Acylneuraminate 9-phosphate + Phosphate; tissue liver; inhibited by Sodium fluoride; rate law Inhibition; pH 7.6, 37 °C; concentration(Sodium fluoride) 0.025 M, Km(N-Acyl-D-mannosamine 6-phosphate) 0.00021 M, concentration(Phosphoenolpyruvate) 0.008 M, concentration(N-Acyl-D-mannosamine 6-phosphate) 0 to 0.002 M
  - N-Acyl-D-mannosamine 6-phosphate + Phosphoenolpyruvate + H2O => N-Acylneuraminate 9-phosphate + Phosphate; tissue liver; pH 7.6, 37 °C; Km(N-Acyl-D-mannosamine 6-phosphate) 0.00025 M, concentration(N-Acyl-D-mannosamine 6-phosphate) 0 to 0.002 M, concentration(Phosphoenolpyruvate) 0.008 M